Crotoxin complex, aCA3-bCA2/3/4-CBa variant
Organism: Crotalus durissus terrificus
Complex Portal accession: CPX-7344
Assembly: Heterotetramer

Class I, beta-neurotoxin, composed of an acidic, non-toxic and non-enzymatic subunit (CA), and a basic, weakly toxic, phospholipase A2 protein (CB). The neurotoxin causes paralysis by both pre- and postsynaptic blocking of acetylcholine signalling. The CA subunit increases the lethal potency of the uncomplexed CB subunit by enabling the toxin to reach the specific protein crotoxin receptor at the neuromuscular junction.

Properties: Class I complex variants, composed of CBb, CBc, CBd with any of the CA isoforms, contain very stable complexes (half-life 10-20 min, Kd = 4.5 nM) of high toxicity and low PLA2 activity. The noncovalent complex is stabilized by numerous hydrophobic contacts, seven intermolecular polar contacts and a chloride binding site. Both the alpha- and beta-chain of CA2 contribute to the buried surface interface with the CB subunit.

Gene Ontology: phospholipase A2 activity (GO:0004623); extracellular region (GO:0005576); toxin activity (GO:0090729)

Components:
1. calcium(2+) (CHEBI:29108), 1 copy
2. Phospholipase A2 homolog crotoxin acid subunit CA, UniProt P08878-PRO_0000022856, 1 copy
3. Phospholipase A2 homolog crotoxin acid subunit CA, UniProt P08878-PRO_0000022858, 1 copy
4. Phospholipase A2 homolog crotoxin acid subunit CA, UniProt P08878-PRO_0000420453, 1 copy
5. Phospholipase A2 crotoxin basic chain CBa2, UniProt P24027, 1 copy

Evidence: biological system reconstruction evidence based on paralogy evidence used in manual assertion (ECO:0005546)
References: PMID 20109480, PMID 21787789, PMID 8513799